MNXR172020: 6,7-dihydropteridine reductase

Reaction: Quinonoid 7,8-dihydropterin + NADPH = NADP(+) + Tetrahydropterin
Not balanced or not checked.
Compounds:
- Quinonoid 7,8-dihydropterin (MNXM1099596; sabiorkM:29852)
- NADPH (MNXM738702; chebi:57783), C21H26N7O17P3, charge -4, SMILES NC(=O)C1=CN([C@@H]2O[C@H](COP(=O)([O-])OP(=O)([O-])OC[C@H]3O[C@@H](N4C=NC5=C4N=CN=C5N)[C@H](OP(=O)([O-])[O-])[C@@H]3O)[C@@H](O)[C@H]2O)C=CC1
- NADP(+) (MNXM5; chebi:58349), C21H25N7O17P3, charge -3, SMILES NC(=O)C1=CC=C[N+]([C@@H]2O[C@H](COP(=O)([O-])OP(=O)([O-])OC[C@H]3O[C@@H](N4C=NC5=C4N=CN=C5N)[C@H](OP(=O)([O-])[O-])[C@@H]3O)[C@@H](O)[C@H]2O)=C1
- Tetrahydropterin (MNXM819661; sabiorkM:29851), C6H9N5O, charge 0, SMILES N=C1N=C(O)C2=C(NCCN2)N1
EC numbers: 1.5.1.34 (6,7-dihydropteridine reductase)

The same reaction in each source database:
- SABIO-RK 14109: H+ + NADPH + Quinonoid 7,8-dihydropterin = NADP+ + Tetrahydropterin
